Organism: Burkholderia
Source: RegPrecise 3
Regulator type: Transcription factor
Regulation mode: repressor
Genomes: Burkholderia xenovorans LB400 (6 genes); Burkholderia phymatum STM815 (6 genes)
Most common sites: AAATGTAATCGATTACATTT, GAATGTAATCGATTACATTT

Regulated gene orthologs, most conserved first:
- Bphy_2245 (Predicted sugar utilization transcriptional regulator, LacI family): 2 of 2 genomes (Bxe_A3676, Bphy_2245)
- Bphy_2244 (Monosaccharide ABC transporter, permease protein): 2 of 2 genomes (Bxe_A3675, Bphy_2244)
- Bphy_2243 (Monosaccharide ABC transporter, ATP-binding protein): 2 of 2 genomes (Bxe_A3674, Bphy_2243)
- Bphy_2242 (Monosaccharide ABC transporter, substrate-binding protein): 2 of 2 genomes (Bxe_A3673, Bphy_2242)
- Bphy_2241 (Predicted sugar isomerase): 2 of 2 genomes (Bxe_A3672, Bphy_2241)
- Bphy_2240 (Predicted sugar oxidoreductase): 2 of 2 genomes (Bxe_A3671, Bphy_2240)

Regulog: Bphy_2245 - Burkholderia
Biological process: Sugar utilization
Regulator family: LacI
